Target: BMP4
Organism: Homo sapiens
Identifier: P12644
Protein name: Bone morphogenetic protein 4

Regulation collected from pathway and interaction resources:
BMPR1A (Bone morphogenetic protein receptor type-1A) acts on BMP4 [CellCall, Cui2007, HINT, HPRD, IntAct, Lit-BM-17, PhosphoPoint, SPIKE, Wang; PMID 11241215, 20860622, 21054789, 28126904, 7644468, 8006002, 8702914, 16189514]
BMPR2 (Bone morphogenetic protein receptor type-2) acts on BMP4 [BioGRID, CellCall, Cui2007, DIP, HINT, HPRD, PhosphoPoint, Wang; PMID 12045205, 7644468, 7673243, 28126904, 8702914]
BMP4 (Bone morphogenetic protein 4) activates BMP4 [DIP, HINT, HPRD, SIGNOR; PMID 7673243, 7644468, 11178121]
BMPR1B (Bone morphogenetic protein receptor type-1B) acts on BMP4 [CellCall, HPRD, PhosphoPoint, Wang; PMID 11282024, 7811286, 8702914]
NOG (Noggin) inhibits BMP4 [CellChatDB-cofactors, HINT, HPRD, KEGG-MEDICUS, SIGNOR, Wang; PMID 10657699, 11706034, 12700180]
GREM2 (Gremlin-2) inhibits BMP4 [CellChatDB-cofactors, HPRD, KEGG-MEDICUS; PMID 15039429]
LHX2 (LIM/homeobox protein Lhx2) activates BMP4 [SPIKE; PMID 19906857]
NEO1 (Neogenin) inhibits BMP4 [SignaLink3; PMID 21149453]
NOTCH1 (Neurogenic locus notch homolog protein 1) activates BMP4 [SPIKE; PMID 17537801]
SIX1 (Homeobox protein SIX1) activates BMP4 [SPIKE; PMID 12874121]
Signalling regulators without a cited paper, each inhibits BMP4: BMP3, LEFTY1, LEFTY2 [CellChatDB-cofactors]; CHRD [CellChatDB-cofactors, KEGG-MEDICUS, Wang]; GREM1, NBL1 [CellChatDB-cofactors, KEGG-MEDICUS]
Signalling regulators without a cited paper, each activates BMP4: FGF4, GLI1, GLI2, GLI3, NDRG2 [Wang]
MSX1 (Homeobox protein MSX-1) induces transcription of BMP4 [ExTRI, GEREDB, NTNU.Curated; PMID 10704389, 11023873, 12163415, 12944425, 17973693, 19251632, 21297014, 21546760, 23720046, 8898217]
PAX9 (Paired box protein Pax-9) induces transcription of BMP4 [ExTRI, GEREDB, NTNU.Curated; PMID 16651263, 21297014, 21546760, 24173808, 9732271]
CTNNB1 (Catenin beta-1) represses transcription of BMP4 [TFactS; PMID 10601040, 12782598, 15907834]
ETS1 (Protein C-ets-1) induces transcription of BMP4 [ExTRI, HOCOMOCO, NTNU.Curated, PAZAR, RegNetwork, TRED, TRRUST, DoRothEA confidence A; PMID 15695386, 19431154]
FOXL1 (Forkhead box protein L1) induces transcription of BMP4 [ExTRI, TRRUST, DoRothEA confidence D; PMID 17873379, 9203584]
FOXO1 (Forkhead box protein O1) induces transcription of BMP4 [ExTRI, NTNU.Curated, TFactS; PMID 15688035, 16100571]
GATA2 (Endothelial transcription factor GATA-2) induces transcription of BMP4 [ExTRI, NTNU.Curated, PAZAR, DoRothEA confidence D; PMID 18233958, 22493062]
GLI2 (Transcription activator GLI2) induces transcription of BMP4 [ExTRI, GEREDB, NTNU.Curated; PMID 18710724, 20934421]
SOX2 (Transcription factor SOX-2) activates (majority of sources) or inhibits BMP4 [ExTRI, NTNU.Curated, Pavlidis2021, TRRUST, DoRothEA confidence D; PMID 24477565, 29352015]
CDX2 (Homeobox protein CDX-2) induces transcription of BMP4 [ExTRI, GEREDB, NTNU.Curated; PMID 19890878]
E2F1 (Transcription factor E2F1) induces transcription of BMP4 [DoRothEA-A, HTRI, HTRIdb, PAZAR, DoRothEA confidence A; PMID 12629508]
FOXO3 (Forkhead box protein O3) induces transcription of BMP4 [TFactS; PMID 16100571]
LEF1 (Lymphoid enhancer-binding factor 1) induces transcription of BMP4 [Pavlidis2021; PMID 12502739]
MSX2 (Homeobox protein MSX-2) induces transcription of BMP4 [ExTRI, NTNU.Curated; PMID 12944425]
MYC (Myc proto-oncogene protein) induces transcription of BMP4 [DoRothEA-A, HTRI, HTRIdb, RegNetwork, TRED, DoRothEA confidence A; PMID 12695333]
NFKB1 complex represses transcription of BMP4 [ExTRI, SIGNOR; PMID 17350185]
NFKB1 (Nuclear factor NF-kappa-B p105 subunit) represses transcription of BMP4 [SIGNOR; PMID 17350185]
NFKB1+NFKB2 complex represses transcription of BMP4 [ExTRI, SIGNOR; PMID 17350185]
NFKB1+REL complex represses transcription of BMP4 [ExTRI, SIGNOR; PMID 17350185]
NFKB1+RELA complex represses transcription of BMP4 [ExTRI, SIGNOR; PMID 17350185]
NFKB1+RELB complex represses transcription of BMP4 [ExTRI, SIGNOR; PMID 17350185]
NFKB2 complex represses transcription of BMP4 [ExTRI, SIGNOR; PMID 17350185]
NFKB2+REL complex represses transcription of BMP4 [ExTRI, SIGNOR; PMID 17350185]
NFKB2+RELA complex represses transcription of BMP4 [ExTRI, SIGNOR; PMID 17350185]
NFKB2+RELB complex represses transcription of BMP4 [ExTRI, SIGNOR; PMID 17350185]
NKX2-1 (Homeobox protein Nkx-2.1) induces transcription of BMP4 [ExTRI, GEREDB, Pavlidis2021; PMID 14960358]
POU5F1 (POU domain, class 5, transcription factor 1) represses transcription of BMP4 [ExTRI, NTNU.Curated, SIGNOR, TRRUST, DoRothEA confidence D; PMID 17068183]
PRDM4 (PR domain zinc finger protein 4) induces transcription of BMP4 [GOA; PMID 23918801]
REL complex represses transcription of BMP4 [ExTRI, SIGNOR; PMID 17350185]
RELA (Transcription factor p65) represses transcription of BMP4 [ExTRI, SIGNOR; PMID 17350185]
RELA complex represses transcription of BMP4 [ExTRI, SIGNOR; PMID 17350185]
RELA+RELB complex represses transcription of BMP4 [ExTRI, SIGNOR; PMID 17350185]
RELB complex represses transcription of BMP4 [ExTRI, SIGNOR; PMID 17350185]
REL+RELA complex represses transcription of BMP4 [ExTRI, SIGNOR; PMID 17350185]
REL+RELB complex represses transcription of BMP4 [ExTRI, SIGNOR; PMID 17350185]
SMARCA5 (SWI/SNF-related matrix-associated actin-dependent regulator of chromatin subfamily A member 5) induces transcription of BMP4 [ExTRI, NTNU.Curated; PMID 16169710]
TEAD1 (Transcriptional enhancer factor TEF-1) induces transcription of BMP4 [SIGNOR; PMID 23673366]
TFAP2B (Transcription factor AP-2-beta) induces transcription of BMP4 [GOA; PMID 21829553]
TFCP2 (Alpha-globin transcription factor CP2) induces transcription of BMP4 [GOA; PMID 15232220]
YAP1 (Transcriptional coactivator YAP1) induces transcription of BMP4 [SIGNOR; PMID 23038772]
hsa-let-7i targets the mRNA of BMP4 [miRTarBase; PMID 23454123]
hsa-miR-143 targets the mRNA of BMP4 [ncRDeathDB; PMID 23297865]
hsa-miR-143* targets the mRNA of BMP4 [ncRDeathDB; PMID 23297865]
microRNAs without a cited paper, each targets the mRNA of BMP4: hsa-miR-196a-5p [miR2Disease]
Binding partners, no direction known: BGN [HINT, HPRD; PMID 15173106, 15775969]; SOSTDC1 [BioGRID, HPRD; PMID 15020244]; THRA [KEGG]; ZFYVE9 [HPRD, SPIKE; PMID 15231748, 16189514]

Intercellular roles and location: ecm, extracellular, intracellular, ligand, secreted
SignaLink pathways: TGF